Pathway figure: Comparative genomics analysis of correlations between Marinilabiliales microbes and the microorganisms enriched during enrichment culturing
Paper: Metatranscriptomic and comparative genomic insights into resuscitation mechanisms during enrichment culturing. Da-Shuai Mu, et al. Microbiome. 2018;6:230. PMC6307301, F6
Possible Homo sapiens genes, matched automatically to the figure's text: CYTH1

Caption: Comparative genomics analysis of correlations between Marinilabiliales microbes and the microorganisms enriched during enrichment culturing. Overview of biotin biosynthesis and precursor salvage. Biosynthetic enzymes: BioH, pimeloyl-[acyl-carrier protein] methyl ester esterase; BioC, malonyl-CoA O-methyltransferase; BioF, 8-amino-7-oxononanoate synthase; BioA, adenosylmethionine-8-amino-7-oxononanoate aminotransferase; BioD, dethiobiotin synthetase; BioB, biotin synthase; and BirA, biotin-[acetyl-CoA-carboxylase] ligase. Biotin translocases include the BioYM ECF-type transporter. The auxotrophic groups, which mainly contain Marinilabiliales bacteria, are unable to synthesize biotin de novo and are missing most of the related pathway genes. Phototrophic groups, which mainly contain Vibrionaceae, Clostridiaceae, Desulfobulbaceae, Desulfovibrionaceae, and Desulfobacteraceae bacteria, can synthesize biotin de novo. The Desulfobacteraceae node has no correlations with the Prolixibacteraceae node and the Marinilabiliaceae node; however, the bacteria within this family were highly enriched and became the dominant family during enrichment culturing. We also analyzed the genomes of this family’s members. Pie slices indicate the total fragments per kilobase of transcript per million fragments mapped (FPKM) of the corresponding gene in each sediment sample
